Complex: Mcl1-1-Her2 complex
Species: Mammalia
Database: CORUM
Functions: response to hypoxia
Disease: OMIM:114480 Breast cancer
Cell line: MEF cells
Purification: coimmunoprecipitation
Reference: PMID 26921175

Subunits (2):
- Mcl1: Induced myeloid leukemia cell differentiation protein Mcl-1 homolog
- ERBB2: Receptor tyrosine-protein kinase erbB-2
